Regulated entity: H2AB1
Type: protein
Organism: Homo sapiens
Identifier: P0C5Y9
Protein name: Histone H2A-Bbd type 1

Curated causal relations that act on it:
- SLBP (Histone RNA hairpin-binding protein) increases the expression of H2AB1 by translation regulation.
  Evidence (PMID 19155325; Homo sapiens, U2-OS cell): Synthesis of mature histone mRNA requires only a single processing reaction: an endonucleolytic cleavage between a conserved stem-loop and a purine-rich downstream element to form the 3' end. The stem-loop binding protein (SLBP) is required for processing, and following processing, histone mRNA is transported to the cytoplasm, where SLBP participates in translation of the histone mRNA We used radiolabeled probes generated by PCR targeting the open reading frame (ORF) to detect histones H2A, H2B, H3, H4, and H1 and used 7SK snRNA as a loading control (Fig. 2A). The abundance of histone H2A, H2B, H3, and H4 mRNAs is reduced to 37% to 70% of control levels in the SLBP knockdown cells when compared to the C2 control.